EC 5.4.4.2, isochorismate synthase (SABIO-RK enzyme)
Other names: isochorismate hydroxymutase; MenF
Class: Isomerases > Intramolecular transferases (mutases) > Transferring hydroxy groups

Reactions measured:
- Chorismate <-> Isochorismate